SynGO synapse annotation of Rims1
Organism: Mus musculus
Type: Gene Ontology causal activity model
Rationale: De Jong et. al demonstrate that RIM1 binds to the plasma membrane of the presynaptic active zone. - In STED microscopy, RIM colocalizes with Bassoon, a well established active zone marker. This colocalization is true for both endogenous RIM as well as RIM1 rescue constructs, which will be used in the remainder of the study (Figure 1 G-M) - The C2B domain binds to PIP2, a phospholipid that is present in the plasma membrane. The interaction is demonstrated with NMR spectroscopy, lipid cosedimentation and lipid cofloatation assays (Figure 3A-F). Additionally, a mutation is identified that abolishes PIP2 binding (Figure 4). - The PIP2-binding mutation in the C2B domain inhibits the function of RIM1 C2B in action-potential induced synaptic transmission (Figure 5).. Experimental description: RIM1/2 conditional knockout mice were previously described (Kaeser et al., 2011) and were maintained as homozygote lines in which the Rims1 gene (RRID:IMSR_JAX:015832 (Kaeser et al., 2008)) and the Rims2 gene (RRID:IMSR_JAX:015833 (Kaeser et al., 2011)) contained essential exons flanked by loxp sites. All animal experiments were approved by the Harvard University Animal Care and Use Committee.

Annotated activities:
1. activity of Rims1 [PMID 29606581]
   occurs in: extrinsic component of presynaptic active zone membrane (part of GABA-ergic synapse (part of hippocampal formation)) [PMID 29606581]

Gene products: Rims1